EC 1.2.1.36: retinal dehydrogenase

Reaction catalysed:
- retinal + NAD(+) + H2O = retinoate + NADH + 2 H(+)
Comments:
- Acts on both the 11-trans- and 13-cis-forms of retinal.
Class: Oxidoreductases (EC 1.-.-.-) > Acting on the aldehyde or oxo group of donors (EC 1.2.-.-) > With NAD(+) or NADP(+) as acceptor (EC 1.2.1.-)
Rhea reactions: retinal + NAD(+) + H2O = retinoate + NADH + 2 H(+) (RHEA:16177); all-trans-retinal + NAD(+) + H2O = all-trans-retinoate + NADH + 2 H(+) (RHEA:42080)
Pathways recorded on its proteins:
- Cofactor metabolism; retinol metabolism (18)
- Alcohol metabolism; ethanol degradation; acetate from ethanol (13)

Swiss-Prot proteins (31 in 13 organisms):
- Bos taurus (Bovine): ALDH1A1 (P48644), ALDH1B1 (P52476), ALDH2 (P20000)
- Equus caballus (Horse): ALDH1A1 (P15437), ALDH2 (P12762)
- Gallus gallus (Chicken): ALDH1A1 (P27463), ALDH1A2 (O93344)
- Homo sapiens (Human): ALDH1A1 (P00352), ALDH1A2 (O94788), ALDH1A3 (P47895), ALDH1B1 (P30837), ALDH2 (P05091)
- Macaca fascicularis (Crab-eating macaque) (Cynomolgus monkey): ALDH1A1 (Q8HYE4)
- Mesocricetus auratus (Golden hamster): ALDH1A1 (P86886), ALDH2 (P81178)
- Mus musculus (Mouse): Aldh1a1 (P24549), Aldh1a2 (Q62148), Aldh1a3 (Q9JHW9), Aldh1b1 (Q9CZS1), Aldh2 (P47738)
- Oryctolagus cuniculus (Rabbit): ALDH1A1 (Q8MI17)
- Ovis aries (Sheep): ALDH1A1 (P51977)
- Pongo abelii (Sumatran orangutan) (Pongo pygmaeus abelii): ALDH1B1 (Q5R6B5), ALDH2 (Q5RF00)
- Rattus norvegicus (Rat): Aldh1a1 (P51647), Aldh1a2 (Q63639), Aldh1a3 (Q8K4D8), Aldh1b1 (Q66HF8), Aldh2 (P11884)
- Sus scrofa (Pig): ALDH2 (Q2XQV4)
- Taeniopygia guttata (Zebra finch) (Poephila guttata): ALDH1A2 (Q9I8W8)
